Neuropeptide FF/neuropeptide AF receptors
Organism: Homo sapiens
Source: scConnect, family

Members (2):
1. NPFFR1, NPFFR2